Data on one enzyme class from the literature (BRENDA)
Reaction: N-isopropylammelide + H2O = cyanuric acid + Isopropylamine
Substrates and products in Pseudomonas sp. ADP: ammelide + H2O -> cyanuric acid + ammonia [Balotra 2015]; N-isopropylammelide + H2O -> cyanuric acid + isopropylamine [Balotra 2015]
KM in Pseudomonas sp. ADP: 1.3 mM for ammelide (mutant Q160R, pH 7.5, 28°C) [Balotra 2015]; 1.6 mM for ammelide (mutant H219A, pH 7.5, 28°C) [Balotra 2015]; 1.7 mM for ammelide (mutant D303A, pH 7.5, 28°C) [Balotra 2015]; 1.8 mM for ammelide (mutant Q160A, pH 7.5, 28°C) [Balotra 2015]; 1.9 mM for ammelide (mutant D188N, pH 7.5, 28°C) [Balotra 2015]; 2.2 mM for ammelide (mutant D188A, pH 7.5, 28°C) [Balotra 2015]; 2.4 mM for ammelide (mutant K65R, pH 7.5, 28°C) [Balotra 2015]; 3 mM for ammelide (mutant W309F, pH 7.5, 28°C) [Balotra 2015]; 3.1 mM for ammelide (wild-type, pH 7.5, 28°C) [Balotra 2015]; 4.2 mM for ammelide (mutant N304A, pH 7.5, 28°C) [Balotra 2015]; 5.6 mM for ammelide (mutant W309A, pH 7.5, 28°C) [Balotra 2015]; 6.1 mM for ammelide (mutant D303N, pH 7.5, 28°C) [Balotra 2015]; 6.1 mM for ammelide (mutant K65A, pH 7.5, 28°C) [Balotra 2015]; 25 mM for ammelide (mutant N304D, pH 7.5, 28°C) [Balotra 2015]
kcat in Pseudomonas sp. ADP: 10.4 s-1 for ammelide (mutant Q160R, pH 7.5, 28°C) [Balotra 2015]; 14.1 s-1 for ammelide (mutant D188N, pH 7.5, 28°C) [Balotra 2015]; 16.8 s-1 for ammelide (mutant H219A, pH 7.5, 28°C) [Balotra 2015]; 21.3 s-1 for ammelide (mutant W309F, pH 7.5, 28°C) [Balotra 2015]; 23 s-1 for ammelide (mutant Q160A, pH 7.5, 28°C) [Balotra 2015]; 26.2 s-1 for ammelide (wild-type, pH 7.5, 28°C) [Balotra 2015]; 29.3 s-1 for ammelide (mutant N304A, pH 7.5, 28°C) [Balotra 2015]; 35.8 s-1 for ammelide (mutant D303A, pH 7.5, 28°C) [Balotra 2015]; 42.4 s-1 for ammelide (mutant W309A, pH 7.5, 28°C) [Balotra 2015]; 90.4 s-1 for ammelide (mutant D303N, pH 7.5, 28°C) [Balotra 2015]; 106.5 s-1 for ammelide (mutant D188A, pH 7.5, 28°C) [Balotra 2015]; 189 s-1 for ammelide (mutant N304D, pH 7.5, 28°C) [Balotra 2015]; 332.2 s-1 for ammelide (mutant K65R, pH 7.5, 28°C) [Balotra 2015]; 778.5 s-1 for ammelide (mutant K65A, pH 7.5, 28°C) [Balotra 2015]
kcat/KM in Pseudomonas sp. ADP: 7 mM-1 s-1 for ammelide (mutant N304A, pH 7.5, 28°C) [Balotra 2015]; 7.1 mM-1 s-1 for ammelide (mutant W309F, pH 7.5, 28°C) [Balotra 2015]; 7.4 mM-1 s-1 for ammelide (mutant D188N, pH 7.5, 28°C) [Balotra 2015]; 7.6 mM-1 s-1 for ammelide (mutant N304D, pH 7.5, 28°C) [Balotra 2015]; 7.6 mM-1 s-1 for ammelide (mutant W309A, pH 7.5, 28°C) [Balotra 2015]; 8.1 mM-1 s-1 for ammelide (mutant Q160R, pH 7.5, 28°C) [Balotra 2015]; 8.5 mM-1 s-1 for ammelide (wild-type, pH 7.5, 28°C) [Balotra 2015]; 11 mM-1 s-1 for ammelide (mutant H219A, pH 7.5, 28°C) [Balotra 2015]; 13 mM-1 s-1 for ammelide (mutant Q160A, pH 7.5, 28°C) [Balotra 2015]; 15 mM-1 s-1 for ammelide (mutant D303N, pH 7.5, 28°C) [Balotra 2015]; 21 mM-1 s-1 for ammelide (mutant D303A, pH 7.5, 28°C) [Balotra 2015]; 49 mM-1 s-1 for ammelide (mutant D188A, pH 7.5, 28°C) [Balotra 2015]; 130 mM-1 s-1 for ammelide (mutant K65A, pH 7.5, 28°C) [Balotra 2015]; 140 mM-1 s-1 for ammelide (mutant K65R, pH 7.5, 28°C) [Balotra 2015]
Variants in Pseudomonas sp. ADP: D188A (about 6fold increase in kcat/Km value) [Balotra 2015]; D188N (activity similar to wild-type) [Balotra 2015]; D303A (activity similar to wild-type) [Balotra 2015]; D303N (activity similar to wild-type) [Balotra 2015]; H219A (4fold increase in kcat value) [Balotra 2015]; H249A (substitution of an active site histidine residue, complete loss of activity) [Balotra 2015]; K65A (more than 15fold increase in kcat/Km value, 30fold increase in kcat for ammelide) [Balotra 2015]; K65R (more than 15fold increase in kcat/Km value, 12fold increase in kcat for ammelide) [Balotra 2015]; N304A (slight increase in kcat for ammelide) [Balotra 2015]; N304D (7fold increase in kcat for ammelide) [Balotra 2015]; Q160A (activity similar to wild-type) [Balotra 2015]; Q160E (60% reduction in kcat value) [Balotra 2015]; W309A (mutation opens up the area above the ring and increases the catalytic rate by almost a factor of two) [Balotra 2015]; W309F (slight reduction in catalytic rate) [Balotra 2015]
Subunits in Pseudomonas sp. ADP: tetramer (crystallization data) [Balotra 2015]
Thermal stability in Pseudomonas sp. ADP: 57 °C (melting temperature, mutant H249A) [Balotra 2015]; 60 °C (melting temperature, wild-type) [Balotra 2015]; 63 °C (melting temperature, mutant H219A) [Balotra 2015]
Crystal structure in Pseudomonas sp. ADP: structure of AtzC at 1.84 A with weak inhibitor malonate bound in the active site. Malonate adopts a planar conformation in the structure and packs against residue as well as interacting with Lys65, Gln160, His219 and Asn304. Enzyme is a dimer of dimers [Balotra 2015]
Natural substrates and products in Pseudomonas sp.: N-isopropylammelide + H2O -> ? (involved in a pathway by which the herbicide atrazine, 2-chloro-4-(ethylamino)-6-(isopopylamino)-1,3,5-triazine, is degraded in bacteria via N-isopropylammelide, 2,4-dihydroxy-6-(isopropylamino)-1,3,5-triazine) [Sadowsky 1998]; 6-(propan-2-ylamino)-1,3,5-triazine-2,4-diol + H2O => 1,3,5-triazine-2,4,6-triol + propan-2-amine [Govantes 2010]; N-isopropyl ammelide + H2O => cyanuric acid + propan-2-amine [Govantes 2010, Govantes 2009]; ammelide + H2O -> cyanuric acid + NH3 [Govantes 2009]
Substrates and products in Pseudomonas sp.: N-isopropylammelide + H2O -> cyanuric acid + isopropylamine [Sadowsky 1998, Shapir 2002]; ammelide + H2O -> cyanuric acid + NH3 [Shapir 2002]; N-cyclopropylammelide + H2O -> cyanuric acid + cyclopropylamine [Shapir 2002]; N-dimethylammelide + H2O -> cyanuric acid + dimethylamine [Shapir 2002]; N-ethylammelide + H2O -> cyanuric acid + ethylamine [Shapir 2002]; N-hydroxyethylammelide + H2O -> cyanuric acid + 2-aminoethanol [Shapir 2002]; N-methylammelide + H2O -> cyanuric acid + methylamine [Shapir 2002]; N-tert-butylammelide + H2O -> cyanuric acid + tert-butylamine [Shapir 2002]
Metals and ions in Pseudomonas sp.: Co2+ (completely restores activity of metal-depleted enzyme) [Shapir 2002]; Mn2+ (completely restores activity of metal-depleted enzyme) [Shapir 2002]; Ni2+ (completely restores activity of metal-depleted enzyme) [Shapir 2002]; Zn2+ (0.5 mol per mol of subunit) [Shapir 2002]
Inhibitors (-) in Pseudomonas sp.: 1,10-phenanthroline (5 mM, 30% residual activity, Mn2+, Co2+ or Ni2+ restores) [Shapir 2002]; 2-amino-4-hydroxy-1,3,5-s-triazine (i.e, 5-azacytosine, competitive) [Shapir 2002]; 8-Hydroxyquinoline-5-sulfonic acid (5 mM, 30% residual activity, Mn2+, Ni2+ or Co2+ restores) [Shapir 2002]; ammeline (competitive) [Shapir 2002]; EDTA (5 mM, about 10% loss of activity) [Shapir 2002]; N-ethylammeline [Shapir 2002]; N-hydroxyethylammeline (competitve) [Shapir 2002]; N-isopropylammeline [Shapir 2002]
Ki in Pseudomonas sp.: 0.015 mM for 2-amino-4-hydroxy-1,3,5-s-triazine (pH 7.6, 25°C) [Shapir 2002]; 0.129 mM for N-hydroxyethylammeline (pH 7.6, 25°C) [Shapir 2002]; 0.687 mM for ammeline (pH 7.6, 25°C) [Shapir 2002]
KM in Pseudomonas sp.: 0.155 mM for N-dimethylammelide (pH 7.6, 25°C) [Shapir 2002]; 0.299 mM for N-tert-butylammelide (pH 7.6, 25°C) [Shapir 2002]; 0.308 mM for N-ethylammelide (pH 7.6, 25°C) [Shapir 2002]; 0.406 mM for N-isopropylammelide (pH 7.6, 25°C) [Shapir 2002]; 0.58 mM for N-cyclopropylammelide (pH 7.6, 25°C) [Shapir 2002]; 0.817 mM for N-methylammelide (pH 7.6, 25°C) [Shapir 2002]; 1.32 mM for ammelide (pH 7.6, 25°C) [Shapir 2002]; 3.86 mM for N-hydroxyethylammelide (pH 7.6, 25°C) [Shapir 2002]
Specific activity in Pseudomonas sp.: 16.2 µmol/min/mg (25°C, pH 7.6) [Shapir 2002]
Subunits in Pseudomonas sp.: tetramer (4 * 44000, SDS-PAGE, 4 * 44900, deduced from gene sequence) [Shapir 2002]
Molecular weight in Pseudomonas sp.: 44940 Da (calculated from the sequence of the AtzC gene) [Sadowsky 1998]; 44000 Da (4 * 44000, SDS-PAGE, 4 * 44900, deduced from gene sequence) [Shapir 2002]; 44900 Da (4 * 44000, SDS-PAGE, 4 * 44900, deduced from gene sequence) [Shapir 2002]; 174000 Da (gel filtration) [Shapir 2002]
Cloning in Pseudomonas sp.: expression in Escherichia coli [Shapir 2002]
Purification in Pseudomonas sp.: recombinant enzyme [Shapir 2002]
Renaturation in Pseudomonas sp.: activity of metal-depleted enzyme may be restored by Zn2+, Fe2+, Mn2+, Co2+, Ni2+ [Shapir 2002]
Application in Pseudomonas sp.: degradation (biotic interaction between earthworms and the bacterial community involved in degradation of the herbicide atrazine in a maize-cropped soil, earthworms significantly affect the structure of the soil bacterial communities in the biostructures, they reduce the size of the population of Pseudomonas sp. ADP, thereby contributing to the diminution of the atrazine-degrading genetic potential in soil microsites) [Kersante 2006]
Natural substrates and products in Arthrobacter sp.: the isolated strain is capable of degrading atrazine. Displacement of the three substituents on the s-triazine ring is mediated by three enzymatic steps encoded by the genes atzA, atzB, and atzC. AtzC stoichiometrically metabolizes N-isopropylammelide to cyanuric acid and N-isopropylamine [Fernandez 2013]
Activators (+) in Arthrobacter sp.: citrate (activates atrazine degradation activity in vivo) [Sajjaphan 2010]
Inhibitors (-) in Arthrobacter sp.: ammonium and urea have no effect on atrazine degradation activity in strain KU001 [Sajjaphan 2010]; nitrate (nitrate completely inhibits atrazine degradation activity in strain KU001) [Sajjaphan 2010]
Function in Arthrobacter sp.: physiological function (the enzyme is involved in degradation of the herbicide atrazine) [Fernandez 2013]; metabolism (the atrazine degradation pathway in strain KU001 consisted of the catabolic genes trzN, atzB, and atzC) [Sajjaphan 2010]
Expression in Arthrobacter sp.: down-regulated (atrazine degradation is not inhibited in cells grown on ammonium, nitrate, or urea, as compared with cells cultivated on growth-limiting nitrogen sources) [Sajjaphan 2010]
Source tissue in Arthrobacter sp.: strain KU001 is able to use atrazine as a sole nitrogen source for growth. Atrazine degradation is not inhibited in cells grown on ammonium, nitrate, or urea, as compared with cells cultivated on growth-limiting nitrogen sources [Sajjaphan 2010]
Cloning in Arthrobacter sp.: gene atzB, cloned from soil isolated strain, DNA and amino acid sequence determination and analysis, sequence comparison [Fernandez 2013]; gene atzB, DNA and amino acid sequence determination and analysis [Sajjaphan 2010]
Natural substrates and products in Paenarthrobacter aurescens: ammelide + H2O -> cyanuric acid + NH3 [Govantes 2009]; N-isopropyl ammelide + H2O => cyanuric acid + propan-2-amine [Govantes 2009]
Substrates and products in Paenarthrobacter aurescens: N-isopropylammelide + H2O -> cyanuric acid + isopropylamine [Sajjaphan 2004]
Cloning in Paenarthrobacter aurescens: expression in Escherichia coli [Sajjaphan 2004]
Application in Paenarthrobacter aurescens: molecular biology (hybridization studies localize atzC together with TrzN and atzB to a 380-kb plasmid in Arthrobacter aurescens strain TC1) [Sajjaphan 2004]
Natural substrates and products in Agrobacterium tumefaciens: ammelide + H2O -> cyanuric acid + NH3 [Govantes 2009]; N-isopropyl ammelide + H2O => cyanuric acid + propan-2-amine [Govantes 2009]
Substrates and products in Agrobacterium tumefaciens: N-isopropylammelide + H2O -> cyanuric acid + isopropylamine [Smith 2005]
Application in Agrobacterium tumefaciens: degradation (broad level bacterial community interactions that are involved in atrazine degradation in nature) [Smith 2005]
Substrates and products in Nocardioides sp.: N-isopropylammelide + H2O -> cyanuric acid + isopropylamine (product: transiently accumulated as an intermediary metabolite in the water phase and subsequently mineralised through triazine ring cleavage by other microbes) [Satsuma 2006]
Variants in Nocardioides sp.: degradation (microorganisms EAA-3 and EAA-4 degrade atrazine substrate at 0.42 mg per l and h in 60 h at 99% efficiency.With glucose supplementation, the overall degradation rates determined for EAA-3 and EAA-4 are 0.42 and 0.40 mg per h and l, respectively. The strains metabolize 2-hydroxyatrazine, desethylatrazine and desisopropylatrazine, but degradation of desisopropyl-2-hydroxyatrazine and desisopropyl desethyl-2-hydroxyatrazine is only observed in presence of glucose) [Omotayo 2013]
Cloning in Nocardioides sp.: cloned into pGem-T-EasyII plasmid [Piutti 2003]
Application in Nocardioides sp.: degradation (novel atrazine catabolic pathway combining trzN with atzB and atzC, the gene products dechlorinate and then dealkylate atrazine) [Piutti 2003]; degradation (enzyme degrades the herbicide atrazine, biodegredation in the microcosm appears to occur predominantely by Nocardioides sp. to yield cyanuric acid, which can be mineralised by other relatively ubiquitous microbes) [Satsuma 2006]
Natural substrates and products in Acidovorax citrulli: ammelide + H2O -> cyanuric acid + NH3 [Govantes 2009]; N-isopropyl ammelide + H2O => cyanuric acid + propan-2-amine [Govantes 2009]
Natural substrates and products in Alcaligenes sp. / Cupriavidus basilensis / Herbaspirillum huttiense: ammelide + H2O -> cyanuric acid + NH3 [Govantes 2009]; N-isopropyl ammelide + H2O => cyanuric acid + propan-2-amine [Govantes 2009]
Natural substrates and products in Paenarthrobacter aurescens TC1: ammelide + H2O -> cyanuric acid + NH3 [Govantes 2009]; N-isopropyl ammelide + H2O => cyanuric acid + propan-2-amine [Govantes 2009]
Substrates and products in Paenarthrobacter aurescens TC1: N-isopropylammelide + H2O -> cyanuric acid + isopropylamine [Sajjaphan 2004]
Substrates and products in Caulobacter vibrioides / Flavobacterium oryzihabitans / Pseudomonas putida / Rhizobium sp. / Sphingobium yanoikuyae / Variovorax paradoxus: N-isopropylammelide + H2O -> cyanuric acid + isopropylamine [Smith 2005]
Application in Caulobacter vibrioides / Flavobacterium oryzihabitans / Pseudomonas putida / Rhizobium sp. / Sphingobium yanoikuyae / Variovorax paradoxus: degradation (broad level bacterial community interactions that are involved in atrazine degradation in nature) [Smith 2005]
Substrates and products in Nocardia sp.: N-isopropylammelide + H2O -> cyanuric acid + isopropylamine (degradation via hydroxyatrazine) [Smith 2005]
Application in Nocardia sp.: degradation (broad level bacterial community interactions that are involved in atrazine degradation in nature, Nocardia sp. plays a crucial role for stable maintenance of the degrader community, dechlorination of atrazine is carried out exclusively by Nocardia sp. which apart from the atzC gene contains the trzN gene) [Smith 2005]
Natural substrates and products in Agrobacterium tumefaciens J14a / Alcaligenes sp. SG1 / Cupriavidus basilensis M91-3 / Herbaspirillum huttiense NRRL B-12228 / Pseudomonas sp. CN1: ammelide + H2O -> cyanuric acid + NH3 [Govantes 2009]; N-isopropyl ammelide + H2O => cyanuric acid + propan-2-amine [Govantes 2009]

Substrates and products in Nocardioides sp. C190: N-isopropylammelide + H2O -> cyanuric acid + isopropylamine (product: transiently accumulated as an intermediary metabolite in the water phase and subsequently mineralised through triazine ring cleavage by other microbes) [Satsuma 2006]

Enzyme: EC 3.5.4.42: N-isopropylammelide isopropylaminohydrolase.
Class: Hydrolases > Acting on carbon-nitrogen bonds, other than peptide bonds > In cyclic amidines
Synonyms: amidase, N-isopropylammelide, AtzC, EC 3.5.99.4, IAIA, N-isopropylammelide amidase, N-isopropylammelide isopropylamidohydrolase
BRENDA pathways: degradation of aromatic, nitrogen containing compounds
KEGG pathways: Microbial metabolism in diverse environments
MetaCyc pathways: N-cyclopropylmelamine degradation; atrazine degradation I (aerobic); melamine degradation
Protein in Pseudomonas sp. ADP: atzC (O52063) [Balotra 2015]
Names used in Pseudomonas sp. ADP: AtzC [Balotra 2015]
Protein in Pseudomonas sp.: studied in [Sadowsky 1998, De Souza 1998, Shapir 2002, Kersante 2006, Govantes 2010, Govantes 2009]; atzC (O52063) [Piutti 2003]
Names used in Pseudomonas sp.: AtzC [Kersante 2006, Govantes 2010, Govantes 2009]; IAIA [Govantes 2009]; N-isopropylammelide isopropylamidohydrolase [Govantes 2009]
Protein in Arthrobacter sp.: isolated from Manfredi soil in Argentina used to grow corn and are treated with atrazine for weed control during 3 years, gene atzC [Fernandez 2013]; isolated from a Thai soil, highly homologous to Arthrobacter histidinolovorans, gene atzC [Sajjaphan 2010]
Names used in Arthrobacter sp.: AtzC [Fernandez 2013]
Protein in Paenarthrobacter aurescens: studied in [Sajjaphan 2004, Govantes 2009]
Names used in Paenarthrobacter aurescens: AtzC [Sajjaphan 2004, Govantes 2009]; IAIA [Govantes 2009]; N-isopropylammelide isopropylamidohydrolase [Govantes 2009]
Protein in Agrobacterium tumefaciens: studied in [Smith 2005, Govantes 2009]
Names used in Agrobacterium tumefaciens: AtzC [Smith 2005, Govantes 2009]; IAIA [Govantes 2009]; N-isopropylammelide isopropylamidohydrolase [Govantes 2009]
Protein in Nocardioides sp.: atzC (Q83ZG3) [Piutti 2003]; studied in [Satsuma 2006, Omotayo 2013]
Names used in Nocardioides sp.: AtzC [Piutti 2003, Omotayo 2013]
Protein in Acidovorax citrulli: synonym Pseudomonas sp. strain NRRLB-12227 [Govantes 2009]
Names used in Acidovorax citrulli: AtzC [Govantes 2009]; IAIA [Govantes 2009]; N-isopropylammelide isopropylamidohydrolase [Govantes 2009]
Protein in Alcaligenes sp. / Cupriavidus basilensis / Herbaspirillum huttiense: studied in [Govantes 2009]
Names used in Alcaligenes sp. / Cupriavidus basilensis / Herbaspirillum huttiense: AtzC [Govantes 2009]; IAIA [Govantes 2009]; N-isopropylammelide isopropylamidohydrolase [Govantes 2009]
Protein in Paenarthrobacter aurescens TC1: studied in [Sajjaphan 2004, Govantes 2009]
Protein in Caulobacter vibrioides / Flavobacterium oryzihabitans / Pseudomonas putida / Rhizobium sp. / Sphingobium yanoikuyae / Variovorax paradoxus: studied in [Smith 2005]
Names used in Caulobacter vibrioides / Flavobacterium oryzihabitans / Pseudomonas putida / Rhizobium sp. / Sphingobium yanoikuyae / Variovorax paradoxus: AtzC [Smith 2005]
Protein in Nocardia sp.: studied in [Smith 2005]
Names used in Nocardia sp.: AtzC [Smith 2005]
Protein in Agrobacterium tumefaciens J14a / Alcaligenes sp. SG1 / Cupriavidus basilensis M91-3 / Herbaspirillum huttiense NRRL B-12228 / Pseudomonas sp. CN1: studied in [Govantes 2009]
Protein in Nocardioides sp. SP12: atzC (Q83ZG3) [Piutti 2003]
Protein in Arthrobacter sp. KU001: isolated from a Thai soil, highly homologous to Arthrobacter histidinolovorans, gene atzC [Sajjaphan 2010]
Protein in Nocardioides sp. EAA-3 and EAA-4: studied in [Omotayo 2013]

References:
[Sadowsky 1998] Sadowsky, M.J.; Tong, Z.; de Souza, M.; Wackett, L.P. AtzC is a new member of the amidohydrolase protein superfamily and is homologous to other atrazine-metabolizing enzymes (1998), J. Bacteriol., 180, 152-158.
[De Souza 1998] De Souza, M.L.; Seffernick, J.; Martinez, B.; Sadowsky, M.J.; Wackett, L.P. The atrazine catabolism genes atzABC are widespread and highly conserved (1998), J. Bacteriol., 180, 1951-1954.
[Shapir 2002] Shapir, N.; Osborne, J.P.; Johnson, G.; Sadowsky, M.J.; Wackett, L.P. Purification, substrate range, and metal center of AtzC: the N-isopropylammelide aminohydrolase involved in bacterial atrazine metabolism (2002), J. Bacteriol., 184, 5376-5384.
[Sajjaphan 2004] Sajjaphan, K.; Shapir, N.; Wackett, L.P.; Palmer, M.; Blackmon, B.; Tomkins, J.; Sadowsky, M.J. Arthrobacter aurescens TC1 atrazine catabolism genes trzN, atzB, and atzC are linked on a 160-kilobase region and are functional in Escherichia coli (2004), Appl. Environ. Microbiol., 70, 4402-4407.
[Smith 2005] Smith, D.; Alvey, S.; Crowley, D.E. Cooperative catabolic pathways within an atrazine-degrading enrichment culture isolated from soil (2005), FEMS Microbiol. Ecol., 53, 265-273.
[Kersante 2006] Kersante, A.; Martin-Laurent, F.; Soulas, G.; Binet, F. Interactions of earthworms with Atrazine-degrading bacteria in an agricultural soil (2006), FEMS Microbiol. Ecol., 57, 192-205.
[Piutti 2003] Piutti, S.; Semon, E.; Landry, D.; Hartmann, A.; Dousset, S.; Lichtfouse, E.; Topp, E.; Soulas, G.; Martin-Laurent, F. Isolation and characterisation of Nocardioides sp. SP12, an atrazine-degrading bacterial strain possessing the gene trzN from bulk- and maize rhizosphere soil (2003), FEMS Microbiol. Lett., 221, 111-117.
[Satsuma 2006] Satsuma, K. Characterisation of new strains of atrazine-degrading Nocardioides sp. isolated from Japanese riverbed sediment using naturally derived river ecosystem (2006), Pest Manag. Sci., 62, 340-349.
[Govantes 2010] Govantes, F.; Garcia-Gonzalez, V.; Porrua, O.; Platero, A.I.; Jimenez-Fernandez, A.; Santero, E. Regulation of the atrazine-degradative genes in Pseudomonas sp. strain ADP (2010), FEMS Microbiol. Lett., 310, 1-8.
[Govantes 2009] Govantes, F.; Porrua, O.; Garcํa-Gonzalez, V.; Santero, E. Atrazine biodegradation in the lab and in the field: Enzymatic activities and gene regulation (2009), Microb. Biotechnol., 2, 178-185.
[Fernandez 2013] Fernandez, L.; Valverde, C.; Gomez, M. Isolation and characterization of atrazine-degrading Arthrobacter sp. strains from Argentine agricultural soils (2013), Ann. Microbiol., 63, 207-214.
[Sajjaphan 2010] Sajjaphan, K.; Heepngoen, P.; Sadowsky, M.J.; Boonkerd, N. Arthrobacter sp. strain KU001 isolated from a Thai soil degrades atrazine in the presence of inorganic nitrogen sources (2010), J. Microbiol. Biotechnol., 20, 602-608.
[Balotra 2015] Balotra, S.; Warden, A.C.; Newman, J.; Briggs, L.J.; Scott, C.; Peat, T.S. X-Ray structure and mutagenesis studies of the N-isopropylammelide isopropylaminohydrolase, AtzC (2015), PLoS ONE, 10, e0137700.
[Omotayo 2013] Omotayo, A.; Ilori, M.; Radosevich, M.; Amund, O. Metabolism of atrazine in liquid cultures and soil microcosms by Nocardioides strains isolated from a contaminated nigerian agricultural soil (2013), Soil Sediment Contam., 22, 365-375.